NRXN2
Organism: Homo sapiens
Identifier: P58401
Protein name: Neurexin-2-beta

Regulation collected from pathway and interaction resources:
1. NLGN1 (Neuroligin-1) activates NRXN2 [CellPhoneDB, CellTalkDB, EMBRACE, Fantom5, Ramilowski2015, SIGNOR, connectomeDB2020, iTALK, talklr; PMID 7736595, 18923512]
2. NLGN2 (Neuroligin-2) activates NRXN2 [CellPhoneDB, CellTalkDB, EMBRACE, Fantom5, HPMR, Ramilowski2015, SIGNOR, Wang, connectomeDB2020, iTALK; PMID 8576240, 18923512]
3. NLGN3 (Neuroligin-3) activates NRXN2 [CellPhoneDB, CellTalkDB, Fantom5, HPMR, HPRD, Ramilowski2015, SIGNOR, Wang, connectomeDB2020, iTALK; PMID 8576240, 18923512]
4. AFDN (Afadin) acts on NRXN2 [CellTalkDB, Cellinker, Fantom5, HPRD, Ramilowski2015, iTALK; PMID 9707552]
5. CASK (Peripheral plasma membrane protein CASK) acts on NRXN2 [HPRD, PhosphoPoint; PMID 8786425]
6. CAV3+DAG1+DMD+DTNA+DTNB+LAMA2+NOS1+SGCA+SGCB+SGCD+SGCG+SNTA1+SNTB1+SNTB2+SNTG1+SNTG2 complex activates NRXN2 [SIGNOR; PMID 11470830]
7. FGFR4 (Fibroblast growth factor receptor 4) acts on NRXN2 [Cellinker; PMID 32589946]
8. NLGN4X (Neuroligin-4, X-linked) activates NRXN2 [CellPhoneDB, SIGNOR; PMID 18923512]
9. NLGN4Y (Neuroligin-4, Y-linked) activates NRXN2 [CellPhoneDB, SIGNOR; PMID 18923512]
10. NXPH1 (Neurexophilin-1) activates NRXN2 [CellTalkDB, EMBRACE, Fantom5, HPMR, Ramilowski2015, Wang, connectomeDB2020, iTALK; PMID 9856994]
11. NXPH3 (Neurexophilin-3) activates NRXN2 [CellTalkDB, EMBRACE, Fantom5, HPMR, Ramilowski2015, Wang, connectomeDB2020, iTALK; PMID 9856994]
12. TNFRSF11B (Tumor necrosis factor receptor superfamily member 11B) acts on NRXN2 [Cellinker; PMID 32589946]
13. Binding partners, no direction known: DDX24 [HPRD, SPIKE; PMID 16169070]; MACF1 [HPRD, SPIKE; PMID 12421765, 17145710]; MACF1 [HPRD, SPIKE; PMID 12421765, 17145710]

Intercellular roles and location: adhesion, cell adhesion, cell surface, cell surface ligand, extracellular, intracellular, ligand, plasma membrane, plasma membrane transmembrane, transmembrane, transmembrane predicted